MNXR205177: reaction in the MetaNetX namespace

Reaction: N-acetyl-D-galactosamine (MNXM1105933) + trihexosyl ceramide (MNXM1560770) = globoside (MNXM1560614) + H2O (WATER)
Mass and charge balanced.
Compounds:
- N-acetyl-D-galactosamine (MNXM1105933; chebi:28037), C8H15NO6, charge 0, SMILES CC(=O)N[C@H]1C(O)O[C@H](CO)[C@H](O)[C@@H]1O
- trihexosyl ceramide (MNXM1560770; vmhM:thcrm_hs), C48H89NO18, charge 0, SMILES CCCCCCCCCCCCC/C=C/[C@@H](O)[C@H](CO[C@@H]1O[C@H](CO)[C@@H](O[C@@H]2O[C@H](CO)[C@H](O[C@H]3O[C@H](CO)[C@H](O)[C@H](O)[C@H]3O)C(O)[C@H]2O)[C@H](O)[C@H]1O)N=C(O)CCCCCCCCCCC
- globoside (MNXM1560614; vmhM:gbside_hs), C56H102N2O23, charge 0, SMILES CCCCCCCCCCCCC/C=C\[C@@H](O)[C@H](CO[C@@H]1O[C@H](CO)[C@@H](O[C@@H]2O[C@H](CO)[C@H](O[C@H]3O[C@H](CO)[C@H](O)[C@H](O[C@@H]4O[C@H](CO)[C@H](O)[C@H](O)[C@H]4N=C(C)O)[C@H]3O)[C@H](O)[C@H]2O)[C@H](O)C1O)N=C(O)CCCCCCCCCCC
- H2O (WATER; mnx:WATER), H2O, charge 0, SMILES [H]O[H]

The same reaction in each source database:
- VMH HMR_0807: Water + globoside => trihexosyl ceramide + N-acetyl-D-galactosamine
- VMH HMR_0808: Water + globoside => N-acetyl-D-galactosamine + trihexosyl ceramide
